methyltin
Danio rerio, Comparative Toxicogenomics Database, MeSH C036564

Methyltin analog results in decreased activity of protein:
- gstt1a (PMID 31706034)
